MNXR192144: globotriosylceramide galactohydrolase

Reaction: Lactosylceramide + D-galactose = alpha-D-Galactosyl-(1->4)-beta-D-galactosyl-(1->4)-beta-D-glucosyl-(1<->1)-ceramide + H2O
Not balanced or not checked.
Compounds:
- Lactosylceramide (MNXM1108012; keggC:C01290), C31H56NO13*, charge 0, SMILES [*]C(=O)N[C@@H](CO[C@@H]1O[C@H](CO)[C@@H](O[C@@H]2O[C@H](CO)[C@H](O)[C@H](O)[C@H]2O)[C@H](O)[C@H]1O)[C@H](O)/C=C/CCCCCCCCCCCCC
- D-galactose (MNXM1108176; chebi:4139), C6H12O6, charge 0, SMILES OC[C@H]1OC(O)[C@H](O)[C@@H](O)[C@H]1O
- alpha-D-Galactosyl-(1->4)-beta-D-galactosyl-(1->4)-beta-D-glucosyl-(1<->1)-ceramide (MNXM1371199; keggC:C04737), C37H66NO18*, charge 0, SMILES [*]C(=O)N[C@@H](CO[C@@H]1O[C@H](CO)[C@@H](O[C@@H]2O[C@H](CO)[C@H](O[C@H]3O[C@H](CO)[C@H](O)[C@H](O)[C@H]3O)[C@H](O)[C@H]2O)[C@H](O)[C@H]1O)[C@H](O)/C=C/CCCCCCCCCCCCC
- H2O (WATER; mnx:WATER), H2O, charge 0, SMILES [H]O[H]
EC numbers: 3.2.1.22 (alpha-galactosidase)

The same reaction in each source database:
- KEGG R03618 (globotriosylceramide galactohydrolase): alpha-D-Galactosyl-(1->4)-beta-D-galactosyl-(1->4)-beta-D-glucosyl-(1<->1)-ceramide + H2O <=> D-Galactose + Lactosylceramide
